Ortholog: LysR family transcriptional regulator, D-serine deaminase activator
KEGG ortholog K13636
Symbol: dsdC

Genes in model organisms:
Escherichia coli K-12 MG1655: dsdC
